Type: synthetic organic

Targets:
Pim-1 proto-oncogene, serine/threonine kinase [PIM1] (inhibitor, inhibition; pKi 11.2; human; PMID 26505898)
Pim-2 proto-oncogene, serine/threonine kinase [PIM2] (inhibitor, inhibition; pKi 10.7; human; PMID 26505898)
Pim-3 proto-oncogene, serine/threonine kinase [PIM3] (inhibitor, inhibition; pKi 11.1; human; PMID 26505898)

Ligand: PIM447